# Cytochrome bc1-complex, mitochondrial
Organism: Mus musculus
Source: CORUM 5.0

Subunits:
1. Cyc1
2. Mt-Cyb
3. Uqcr10
4. Uqcr11
5. Uqcrb
6. Uqcrc1
7. Uqcrc2
8. Uqcrfs1
9. Uqcrh
10. Uqcrq